Organism: Histophilus somni (strain 129Pt) (Haemophilus somnus)

Member: N-acetylmuramic acid 6-phosphate etherase, gene murQ (HS_0335), UniProt Q0I1F8, EC 4.2.1.126
  N-acetyl-D-muramate 6-phosphate + H2O = N-acetyl-D-glucosamine 6-phosphate + (R)-lactate [RHEA:26410]
  Function: Specifically catalyzes the cleavage of the D-lactyl ether substituent of MurNAc 6-phosphate, producing GlcNAc 6-phosphate and D-lactate. Together with AnmK, is also required for the utilization of anhydro-N-acetylmuramic acid (anhMurNAc) either imported from the medium or derived from its own cell wall murein, and thus plays a role in cell wall recycling.
  Evidence for the pathway: by sequence model
Member: N-acetyl-D-glucosamine kinase, gene nagK (HS_1041), UniProt Q0I4A5, EC 2.7.1.59
  N-acetyl-D-glucosamine + ATP = N-acetyl-D-glucosamine 6-phosphate + ADP + H(+) [RHEA:17417]
  Function: Catalyzes the phosphorylation of N-acetyl-D-glucosamine (GlcNAc) derived from cell-wall degradation, yielding GlcNAc-6-P.
  Evidence for the pathway: by sequence model
Member: Beta-hexosaminidase, gene nagZ (HS_1132), UniProt Q0I414, EC 3.2.1.52
  Hydrolysis of terminal non-reducing N-acetyl-D-hexosamine residues in N-acetyl-beta-D-hexosaminides.
  Location: Cytoplasm
  Evidence for the pathway: by sequence model

Pathway: peptidoglycan recycling (cell wall biogenesis) in Histophilus somni (strain 129Pt) (Haemophilus somnus).
